EC 3.2.1.4: cellulase (BRENDA) (part 21 of 49)
Reaction: endohydrolysis of (1->4)-beta-D-glucosidic linkages in cellulose, lichenin and cereal beta-D-glucans

Specific activity (continued):
- 17.7 µmol/min/mg; Niallia circulans [Hakamada 2002]
- 170.7 µmol/min/mg (purified enzyme GtGH45, substrate beta-glucan, pH 6.5, 50°C); Gloeophyllum trabeum [Berto 2019]
- 174 µmol/min/mg (substrate carboxymethyl cellulose, pH 5.0, 50°C); bacterium enrichment culture [Wang 2015]
- 176 µmol/min/mg (37°C, pH 5.0, release of D-glucose from carboxymethylcellulose, activity in crude-cell-free fungal extract collected from fungal cultures on Miscanthus cell walls after 2 weeks); Sporothrix sp. [Shrestha 2015]
- 176 µmol/min/mg (substrate carob bean gum, pH 4.5, 90°C); Rasamsonia emersonii [Wang 2014]
- 18 µmol/min/mg (37°C, pH 5.0, release of D-glucose from carboxymethyl cellulose, activity in crude-cell-free fungal extract collected from fungal cultures on Miscanthus cell walls after 4 weeks); Phanerodontia chrysosporium [Shrestha 2015]
- 18 µmol/min/mg (37°C, pH 5.0, release of D-glucose from carboxymethylcellulose, activity in crude-cell-free fungal extract collected from fungal cultures on Miscanthus cell walls after 2 weeks); Trichoderma sp. [Shrestha 2015]
- 18 µmol/min/mg (37°C, pH 5.0, release of D-glucose from carboxymethylcellulose, activity in crude-cell-free fungal extract collected from fungal cultures on Miscanthus cell walls after 8 weeks); Minimidochium sp. TMS-2011 [Shrestha 2015]
- 18.63 µmol/min/mg (carboxymethyl cellulase, pH 4.8, 45°C, culture from dry ball-milled rice straw as carbon source); Talaromyces pinophilus [Hideno 2011]
- 186 µmol/min/mg (37°C, pH 5.0, release of D-glucose from carboxymethylcellulose, activity in crude-cell-free fungal extract collected from fungal cultures on Miscanthus cell walls after 8 weeks); Alternaria sp. [Shrestha 2015]
- 19 µmol/min/mg (37°C, pH 5.0, release of D-glucose from carboxymethylcellulose, activity in crude-cell-free fungal extract collected from fungal cultures on Miscanthus cell walls after 4 weeks); Aspergillus sp. [Shrestha 2015]
- 19 µmol/min/mg (recombinant protein, pH 7, 60°C); Sclerotinia sclerotiorum [Chahed 2018]
- 19.09 µmol/min/mg (after gel filtration chromatography); Cherax destructor [Allardyce 2008]
- 19.09 µmol/min/mg (last purification step); Cherax destructor [Allardyce 2008]
- 19.73 µmol/min/mg (carboxymethyl cellulase, pH 4.8, 45°C, culture from freeze-dried rice straw after wet disk milling at 7 days as carbon source); Talaromyces pinophilus [Hideno 2011]
- 192 µmol/min/mg (substrate medium viscosity carboxymethyl cellulose, pH 5.5, 60°C); Mycothermus thermophilus [Meleiro 2017]
- 193 µmol/min/mg (37°C, pH 5.0, release of D-glucose from carboxymethylcellulose, activity in crude-cell-free fungal extract collected from fungal cultures on Miscanthus cell walls after 2 weeks); Trichoderma sp. [Shrestha 2015]
- 194 µmol/min/mg; Aspergillus niger [Akiba 1995]
- 1970 µmol/min/mg (substrate carboxymethyl cellulose, pH 5.5, 30°C); Xanthomonas sp. EC102 [Woo 2014]
- 2 µmol/min/mg (37°C, pH 5.0, release of D-glucose from carboxymethylcellulose, activity in crude-cell-free fungal extract collected from fungal cultures on Miscanthus cell walls after 1 week); Chloridium sp., Cordyceps sp. [Shrestha 2015]
- 2.14 µmol/min/mg (substrate beta-1,4-D-glucan, pH 4.0, 70°C); Thermochaetoides thermophila [Zhou 2017]
- 2.22 µmol/min/mg (purified recombinant His-tagged enzyme, pH 5.0, 55°C, substrate beta-glucan); Thermochaetoides thermophila [Hua 2018]
- 2.8 µmol/min/mg (debranched arabinan, relative activity 51%); Saccharolobus solfataricus [Maurelli 2008]
- 2.9 µmol/min/mg (arabinan, relative activity 53%); Saccharolobus solfataricus [Maurelli 2008]
- 20 µmol/min/mg (37°C, pH 5.0, release of D-glucose from carboxymethylcellulose, activity in crude-cell-free fungal extract collected from fungal cultures on Miscanthus cell walls after 1 week); Nigrospora sp. [Shrestha 2015]
- 20.5 µmol/min/mg (substrate lichenan, pH 3.5, 40°C); Cryptopygus antarcticus [Song 2017]
- 200.6 µmol/min/mg (purified enzyme GtGH45, substrate carboxymethyl cellulose, pH 6.5, 50°C); Gloeophyllum trabeum [Berto 2019]
- 202 µmol/min/mg (37°C, pH 5.0, release of D-glucose from carboxymethylcellulose, activity in crude-cell-free fungal extract collected from fungal cultures on Miscanthus cell walls after 2 weeks); Epicoccum sp. [Shrestha 2015]
- 202.6 µmol/min/mg (purified enzyme MtGH45, substrate carboxymethyl cellulose, pH 6.5, 50°C); Thermothelomyces thermophilus [Berto 2019]
- 2020 µmol/min/mg (substrate barley beta-glucan, pH 5.0, 60°C); Aspergillus fischeri [Liu 2015]
- 208 µmol/min/mg (37°C, pH 5.0, release of D-glucose from carboxymethylcellulose, activity in crude-cell-free fungal extract collected from fungal cultures on Miscanthus cell walls after 4 weeks, Arthrinium sp. aff. phaeospermum, GenBank Accession: HQ630967); Arthrinium sp. [Shrestha 2015]
- 209.9 µmol/min/mg (purified recombinant His-tagged enzyme, pH 6.0, 115°C, substrate lichenan); uncultured archaeon [Suleiman 2019]
- 21 µmol/min/mg (37°C, pH 5.0, release of D-glucose from carboxymethyl cellulose, activity in crude-cell-free fungal extract collected from fungal cultures on Miscanthus cell walls after 8 weeks); Phanerodontia chrysosporium [Shrestha 2015]
- 21 µmol/min/mg (37°C, pH 5.0, release of D-glucose from carboxymethylcellulose, activity in crude-cell-free fungal extract collected from fungal cultures on Miscanthus cell walls after 1 week); Trichoderma sp. [Shrestha 2015]
- 21.8 µmol/min/mg (substrate konjac mannan, pH 6.5, 50°C); Aspergillus terreus [Segato 2017]
- 210.7 µmol/min/mg (purified recombinant His-tagged enzyme, pH 6.0, 115°C, substrate barley beta-glucan); uncultured archaeon [Suleiman 2019]
- 213.1 µmol/min/mg; Trichoderma reesei [Qin 2008]
- 218.9 µmol/min/mg (substrate cellobiose, crude enzyme preparation, pH 8.0, 60°C); Gracilibacillus sp. [Yu 2015]
- 22 µmol/min/mg (37°C, pH 5.0, release of D-glucose from carboxymethylcellulose, activity in crude-cell-free fungal extract collected from fungal cultures on Miscanthus cell walls after 2 weeks); Aspergillus sp. [Shrestha 2015]
- 22 µmol/min/mg (37°C, pH 5.0, release of D-glucose from carboxymethylcellulose, activity in crude-cell-free fungal extract collected from fungal cultures on Miscanthus cell walls after 8 weeks); Trichoderma sp., Bipolaris sp. [Shrestha 2015]
- 220 µmol/min/mg (Rucel5B, pH 6.5, 60°C, substrate carboxymethyl cellulose); uncultured rumen bacterium [Bao 2011]
- 229 µmol/min/mg (37°C, pH 5.0, release of D-glucose from carboxymethylcellulose, activity in crude-cell-free fungal extract collected from fungal cultures on Miscanthus cell walls after 2 weeks); Dothideomycetes sp. [Shrestha 2015]
- 23 µmol/min/mg (37°C, pH 5.0, release of D-glucose from carboxymethylcellulose, activity in crude-cell-free fungal extract collected from fungal cultures on Miscanthus cell walls after 4 weeks); Bipolaris sp. [Shrestha 2015]
- 234 µmol/min/mg (37°C, pH 5.0, release of D-glucose from carboxymethylcellulose, activity in crude-cell-free fungal extract collected from fungal cultures on Miscanthus cell walls after 1 week); Trichoderma sp. [Shrestha 2015]
- 234.6 µmol/min/mg (substrate cotton straw, crude enzyme preparation, pH 8.0, 60°C); Gracilibacillus sp. [Yu 2015]
- 24 µmol/min/mg (37°C, pH 5.0, release of D-glucose from carboxymethylcellulose, activity in crude-cell-free fungal extract collected from fungal cultures on Miscanthus cell walls after 2 weeks); Microdochium sp. [Shrestha 2015]
- 24 µmol/min/mg (37°C, pH 5.0, release of D-glucose from carboxymethylcellulose, activity in crude-cell-free fungal extract collected from fungal cultures on Miscanthus cell walls after 4 weeks); Neurospora crassa [Shrestha 2015]
- 24 µmol/min/mg (37°C, pH 5.0, release of D-glucose from carboxymethylcellulose, activity in crude-cell-free fungal extract collected from fungal cultures on Miscanthus cell walls after 8 weeks); Aspergillus sp. [Shrestha 2015]
- 24 µmol/min/mg (purified recombinant His-tagged enzyme, substrate barley beta-glucan, pH 6.0, 30°C); uncultured bacterium [Schroeder 2018]
- 24 µmol/min/mg (purified recombinant His-tagged enzyme, substrate lichenan, pH 5.0, 50°C); Fomitopsis palustris [Cha 2018]
- 24.1 µmol/min/mg (isoform endoglucanase 2, pH 5.0, 50°C); [Humicola] grisea var. thermoidea [Takashima 1996]
- 245 µmol/min/mg; Cellulomonas flavigena [Mejia-Castillo 2008]
- 246 µmol/min/mg (substrate low viscosity carboxymethyl cellulose, pH 5.5, 60°C); Mycothermus thermophilus [Meleiro 2017]
- 248 µmol/min/mg (purified recombinant mutant G91A/K429A); Reticulitermes speratus [Ni 2010]
- 248 µmol/min/mg (substrate barley beta-glucan, pH 5.5, 60°C); Mycothermus thermophilus [Meleiro 2017]
- 248.7 µmol/min/mg (recombinant CSCMCase); Cryptococcus sp. S-2 [Thongekkaew 2008]
- 25 µmol/min/mg (37°C, pH 5.0, release of D-glucose from carboxymethylcellulose, activity in crude-cell-free fungal extract collected from fungal cultures on Miscanthus cell walls after 2 weeks); Nigrospora sp. [Shrestha 2015]
- 2500 µmol/min/mg (pH not specified in the publication, temperature not specified in the publication); Thermothielavioides terrestris [Kvesitadze 1995]
- 251 µmol/min/mg (37°C, pH 5.0, release of D-glucose from carboxymethyl cellulose, activity in crude-cell-free fungal extract collected from fungal cultures on Miscanthus cell walls after 4 weeks); Aureobasidium sp. [Shrestha 2015]
- 2549 µmol/min/mg (purified native enzyme); Marinobacter sp. [Shanmughapriya 2009]
- 256 µmol/min/mg (substrate barley beta-glucan, pH 6.5, 50°C); Aspergillus terreus [Segato 2017]
- 257.8 µmol/min/mg (substrate wheat straw, crude enzyme preparation, pH 8.0, 60°C); Gracilibacillus sp. [Yu 2015]
- 26 µmol/min/mg (37°C, pH 5.0, release of D-glucose from carboxymethylcellulose, activity in crude-cell-free fungal extract collected from fungal cultures on Miscanthus cell walls after 1 week); Trichoderma reesei [Shrestha 2015]
- 26.8 µmol/min/mg (pH 5.0, 50°C); Ampullaria crossean [Su 2017]
- 264.7 µmol/min/mg (presence of 96% glycerol, pH 4.8, 4°C); Trichoderma longibrachiatum [Chong 2014a]
- 269 µmol/min/mg (37°C, pH 5.0, release of D-glucose from carboxymethylcellulose, activity in crude-cell-free fungal extract collected from fungal cultures on Miscanthus cell walls after 8 weeks); Epicoccum sp. [Shrestha 2015]
- 27 µmol/min/mg (37°C, pH 5.0, release of D-glucose from carboxymethylcellulose, activity in crude-cell-free fungal extract collected from fungal cultures on Miscanthus cell walls after 8 weeks); Neurospora crassa [Shrestha 2015]
- 27.3 µmol/min/mg (substrate 4''',6'''-O-benzylidene 2-chloro-4-nitrophenyl-beta-cellotrioside, pH 6.0, 40°C); Thermotoga maritima [McCleary 2014]
- 272 µmol/min/mg (substrate lichenan, pH 5.5, 92°C); uncultured bacterium [Leis 2015]
- 2740 µmol/min/mg (substrate lichenan); Bispora sp. MEY-1 [Luo 2010]
- 277.5 µmol/min/mg; Dolabella auricularia [Anzai 1984]
- 28.1 µmol/min/mg (cellulase activity is estimated by the AZO-carboxymethylcellulose standard assay, last purification step); Saccharolobus solfataricus [Maurelli 2008]
- 280 µmol/min/mg (37°C, pH 5.0, release of D-glucose from carboxymethylcellulose, activity in crude-cell-free fungal extract collected from fungal cultures on Miscanthus cell walls after 4 weeks); Epicoccum sp. [Shrestha 2015]
- 29 µmol/min/mg (37°C, pH 5.0, release of D-glucose from carboxymethylcellulose, activity in crude-cell-free fungal extract collected from fungal cultures on Miscanthus cell walls after 8 weeks); Cephalosporium sp. [Shrestha 2015]
- 297.15 µmol/min/mg (purified recombinant His-tagged enzyme, pH 5.0, 55°C, substrate carboxymethyl cellulose); Aspergillus glaucus [Li 2018a]
- 3 µmol/min/mg (37°C, pH 5.0, release of D-glucose from carboxymethylcellulose, activity in crude-cell-free fungal extract collected from fungal cultures on Miscanthus cell walls after 1 week, Phoma sp. aff. herbarum, GenBank Accession: HQ630963); Phoma sp. [Shrestha 2015]
- 3 µmol/min/mg (purified enzyme MtGH45, substrate Avicel, pH 6.5, 50°C); Thermothelomyces thermophilus [Berto 2019]
- 3.3 µmol/min/mg (pH 5.0, 50°C); Thermochaetoides thermophila [Raza 2009]
- 3.3 µmol/min/mg (purified enzyme GtGH45, substrate phosphoric acid swollen cellulose, pH 6.5, 50°C); Gloeophyllum trabeum [Berto 2019]
- 3.3 µmol/min/mg (substrate carboxymethylcellulose, pH 6.5, 50°C); Aspergillus terreus [Segato 2017]
- 3.77 µmol/min/mg (pH 7.0, 70°C); uncultured bacterium [Zhao 2015]
- 3.88 µmol/min/mg (M44-11 mutant, carboxymethyl cellulose as substrate); Bacillus subtilis [Lin 2009]
- 31 µmol/min/mg (37°C, pH 5.0, release of D-glucose from carboxymethylcellulose, activity in crude-cell-free fungal extract collected from fungal cultures on Miscanthus cell walls after 1 week, Phoma sp. aff. glomerata, GenBank Accession: HQ630999); Phoma sp. [Shrestha 2015]
- 31 µmol/min/mg (37°C, pH 5.0, release of D-glucose from carboxymethylcellulose, activity in crude-cell-free fungal extract collected from fungal cultures on Miscanthus cell walls after 4 weeks); Microdochium sp. [Shrestha 2015]
- 315 µmol/min/mg (recombinant enzyme from cytoplasmic supernatant of Escherichia coli); Acetivibrio thermocellus [Beguin 1988]
- 315.2 µmol/min/mg (substrate 4-nitrophenyl beta-D-glucopyranoside, crude enzyme preparation, pH 8.0, 60°C); Gracilibacillus sp. [Yu 2015]
- 317 µmol/min/mg (substrate barley beta-glucan, pH 5.5, 92°C); uncultured bacterium [Leis 2015]
- 32 µmol/min/mg (37°C, pH 5.0, release of D-glucose from carboxymethyl cellulose, activity in crude-cell-free fungal extract collected from fungal cultures on Miscanthus cell walls after 1 week); Phanerodontia chrysosporium [Shrestha 2015]
- 32 µmol/min/mg (purified recombinant His-tagged enzyme, substrate beta-glucan, pH 5.0, 50°C); Fomitopsis palustris [Cha 2018]
- 33 µmol/min/mg (37°C, pH 5.0, release of D-glucose from carboxymethylcellulose, activity in crude-cell-free fungal extract collected from fungal cultures on Miscanthus cell walls after 8 weeks, Phoma sp. aff. herbarum, GenBank Accession: HQ630963); Phoma sp. [Shrestha 2015]
- 33 µmol/min/mg (presence of 2.5 M NaCl, pH 5.0, 55°C); Bacillus sp. (in: Bacteria) [Zhang 2012]
- 331.9 µmol/min/mg (pH 4.8, 4°C); Trichoderma longibrachiatum [Chong 2014a]
- 34 µmol/min/mg (37°C, pH 5.0, release of D-glucose from carboxymethylcellulose, activity in crude-cell-free fungal extract collected from fungal cultures on Miscanthus cell walls after 2 weeks); Cordyceps sp. [Shrestha 2015]
- 34 µmol/min/mg (substrate phosphoric acid-swollen cellulose, pH 5.5, 92°C); uncultured bacterium [Leis 2015]
- 34.4 µmol/min/mg (wild-type, pH 7.0, 50°C); uncultured bacterium [Okano 2015]
- 3413 µmol/min/mg (substrate lichenan, pH 4.5, 90°C); Rasamsonia emersonii [Wang 2014]
- 349 µmol/min/mg (purified recombinant mutant G91A/Y97W); Reticulitermes speratus [Ni 2010]
- 35 µmol/min/mg (37°C, pH 5.0, release of D-glucose from carboxymethylcellulose, activity in crude-cell-free fungal extract collected from fungal cultures on Miscanthus cell walls after 1 week); Alternaria sp. [Shrestha 2015]
- 35 µmol/min/mg (37°C, pH 5.0, release of D-glucose from carboxymethylcellulose, activity in crude-cell-free fungal extract collected from fungal cultures on Miscanthus cell walls after 8 weeks); Cordyceps sp. [Shrestha 2015]
- 35.6 µmol/min/mg (purified enzyme MtGH45, substrate lichenan, pH 6.5, 50°C); Thermothelomyces thermophilus [Berto 2019]
- 35.8 µmol/min/mg (substrate carboxymethylcellulose, pH 3.5, 40°C); Cryptopygus antarcticus [Song 2017]
- 354.1 µmol/min/mg (substrate rice straw, crude enzyme preparation, pH 8.0, 60°C); Gracilibacillus sp. [Yu 2015]
- 357 µmol/min/mg (purified recombinant mutant Y97W/K429A); Reticulitermes speratus [Ni 2010]
- 372 µmol/min/mg (substrate barley beta-glucan, pH 6.5, 70°C); Humicola insolens [Xu 2015b]
- 38.5 µmol/min/mg (purified recombinant His-tagged enzyme, pH 6.0, 115°C, substrate carboxymethyl cellulose); uncultured archaeon [Suleiman 2019]
- 38.7 µmol/min/mg (pH 5.0, 60°C); Thermochaetoides thermophila [Li 2003b]
- 384 µmol/min/mg (37°C, pH 5.0, release of D-glucose from carboxymethylcellulose, activity in crude-cell-free fungal extract collected from fungal cultures on Miscanthus cell walls after 8 weeks); Sporothrix sp. [Shrestha 2015]
- 39 µmol/min/mg (37°C, pH 5.0, release of D-glucose from carboxymethylcellulose, activity in crude-cell-free fungal extract collected from fungal cultures on Miscanthus cell walls after 2 weeks); Neurospora crassa [Shrestha 2015]
- 39 µmol/min/mg (37°C, pH 5.0, release of D-glucose from carboxymethylcellulose, activity in crude-cell-free fungal extract collected from fungal cultures on Miscanthus cell walls after 4 weeks); Nigrospora sp. [Shrestha 2015]
- 39.2 µmol/min/mg (carboxymethylcellulase activity, pH 5.5, 50°C); Humicola insolens [Hayashida 1980]
- 4 µmol/min/mg (birchwood xylan, relative activity 73%); Saccharolobus solfataricus [Maurelli 2008]
- 4.2 µmol/min/mg (oat spelt xylan, relative activity 76%); Saccharolobus solfataricus [Maurelli 2008]
- 4.6 µmol/min/mg (beechwood xylan, relative activity 84%); Saccharolobus solfataricus [Maurelli 2008]
- 4.84 µmol/min/mg (S75 mutant, carboxymethyl cellulose as substrate); Bacillus subtilis [Lin 2009]
- 4.88 µmol/min/mg (S78 mutant, carboxymethyl cellulose as substrate); Bacillus subtilis [Lin 2009]
- 4.93 µmol/min/mg (carboxymethyl cellulose sodium salt); Cryptococcus sp. S-2 [Thongekkaew 2008]
- 40 µmol/min/mg (enzyme mutant F194A, pH 5.5, 50°C); Acetivibrio thermocellus [Nath 2019]
- 4040 µmol/min/mg (substrate Hordeum vulgare beta-glucan); Bispora sp. MEY-1 [Luo 2010]
- 4059 µmol/min/mg (substrate laminarin, pH 4.5, 90°C); Rasamsonia emersonii [Wang 2014]
- 41.4 µmol/min/mg (pH 5.0, 40°C); Lysobacter enzymogenes [Saraihom 2016]
- 42 µmol/min/mg (37°C, pH 5.0, release of D-glucose from carboxymethylcellulose, activity in crude-cell-free fungal extract collected from fungal cultures on Miscanthus cell walls after 8 weeks, Exophiala sp. aff. spinifera, GenBank Accession: HQ631027); Exophiala sp. [Shrestha 2015]
- 42 µmol/min/mg (mutant N19A, substrate carboxymethylcellulose, pH 5.0, 40°C); Talaromyces verruculosus [Dotsenko 2016]
- 42.3 µmol/min/mg (substrate carboxymethyl cellulose, pH 5.5, 40°C); Euphausia pacifica [Tsuji 2012]
- 4240 µmol/min/mg (purified type I CMCase, pH 4.8, 40°C); Streptomyces ruber [El-Sersy 2010]
- 4254 µmol/min/mg (substrate barley beta-glucan, pH 4.5, 90°C); Rasamsonia emersonii [Wang 2014]
- 428 µmol/min/mg (purified recombinant His-tagged enzyme, pH 4.0, 95°C, substrate carboxymethyl cellulose); Saccharolobus shibatae [Boyce 2018]
- 428 µmol/min/mg (recombinant enzyme from granules produced by Escherichia coli); Acetivibrio thermocellus [Beguin 1988, Joliff 1986]
- 429.7 µmol/min/mg (substrate corn stover, crude enzyme preparation, pH 8.0, 60°C); Gracilibacillus sp. [Yu 2015]
- 43 µmol/min/mg; Mucor circinelloides [Saha 2004]
- 43.02 µmol/min/mg (purified native enzyme, pH 6.5, 60°C); Bacillus sp. SR22 [Dos Santos 2018]
- 43.5 µmol/min/mg (pH 3.5, 70°C); Aspergillus niger [Rawat 2015]
- 44 µmol/min/mg (37°C, pH 5.0, release of D-glucose from carboxymethylcellulose, activity in crude-cell-free fungal extract collected from fungal cultures on Miscanthus cell walls after 2 weeks); Bipolaris sp. [Shrestha 2015]
- 44 µmol/min/mg (37°C, pH 5.0, release of D-glucose from carboxymethylcellulose, activity in crude-cell-free fungal extract collected from fungal cultures on Miscanthus cell walls after 8 weeks, Arthrinium sp. aff. phaeospermum, GenBank Accession: HQ630967); Arthrinium sp. [Shrestha 2015]
- 44.9 µmol/min/mg (pH 4.6, 60°C); Thermoascus aurantiacus [Dave 2015]
- 45 µmol/min/mg; Trametes hirsuta [Nozaki 2007]
- 450 µmol/min/mg (after ion-exchange chromatography); Bacillus sp. (in: Bacteria) [Saleem 2008]
- 450 µmol/min/mg (pH 7.0, 50°C); Melanocarpus albomyces [Miettinen-Oinonen 2004b]
- 46 µmol/min/mg (37°C, pH 5.0, release of D-glucose from carboxymethylcellulose, activity in crude-cell-free fungal extract collected from fungal cultures on Miscanthus cell walls after 2 weeks); Chloridium sp. [Shrestha 2015]
- 46 µmol/min/mg (37°C, pH 5.0, release of D-glucose from carboxymethylcellulose, activity in crude-cell-free fungal extract collected from fungal cultures on Miscanthus cell walls after 4 weeks, Phoma sp. aff. glomerata, GenBank Accession: HQ630999); Phoma sp. [Shrestha 2015]
- 469 µmol/min/mg (purified recombinant mutant G91A/Y97W/K429A); Reticulitermes speratus [Ni 2010]
- 47 µmol/min/mg (37°C, pH 5.0, release of D-glucose from carboxymethylcellulose, activity in crude-cell-free fungal extract collected from fungal cultures on Miscanthus cell walls after 8 weeks); Trichoderma sp. [Shrestha 2015]
- 47.6 µmol/min/mg (substrate 4''',6'''-O-benzylidene 2-chloro-4-nitrophenyl-beta-cellotrioside, pH 4.5, 40°C); Trichoderma longibrachiatum [McCleary 2014]
- 48 µmol/min/mg (37°C, pH 5.0, release of D-glucose from carboxymethylcellulose, activity in crude-cell-free fungal extract collected from fungal cultures on Miscanthus cell walls after 1 week); Neurospora crassa [Shrestha 2015]
- 48 µmol/min/mg (37°C, pH 5.0, release of D-glucose from carboxymethylcellulose, activity in crude-cell-free fungal extract collected from fungal cultures on Miscanthus cell walls after 4 weeks, Phoma sp. aff. herbarum, GenBank Accession: HQ630963); Phoma sp. [Shrestha 2015]
- 5.13 µmol/min/mg (after DEAE anion exchange chromatography); Cherax destructor [Allardyce 2008]
- 5.3 µmol/min/mg; Lyrodus pedicellatus [Xu 2004]
- 5.5 µmol/min/mg (carboxymethylcellulose, relative activity 100%); Saccharolobus solfataricus [Maurelli 2008]
- 5.55 µmol/min/mg (mutant E289V, pH 4.8, 55°C); Bacillus amyloliquefaciens [Vu 2012]
- 51 µmol/min/mg (37°C, pH 5.0, release of D-glucose from carboxymethylcellulose, activity in crude-cell-free fungal extract collected from fungal cultures on Miscanthus cell walls after 4 weeks); Penicillium sp. [Shrestha 2015]
- 51.3 µmol/min/mg (pH 4.0, 55°C); Mycothermus thermophilus [Silva 2013]
- 510.8 µmol/min/mg (substrate carboxymethyl cellulose, crude enzyme preparation, pH 8.0, 60°C); Gracilibacillus sp. [Yu 2015]

References:
[Beguin 1988] Beguin, P.; Joliff, G.; Juy, M.; Amit, A.G.; Millet, J.; Poljak, R.J.; Aubert, J.P. Crystalline endoglucanase D from Clostridium thermocellum overproduced in Escherichia coli (1988), Methods Enzymol., 160, 355-362.
[Joliff 1986] Joliff, G.; Beguin, P.; Juy, M.; Millet, J.; Ryter, A.; Poljak, R.; Aubert, J.P. Isolation, crystallization and properties of a new cellulase of Clostridium thermocellum overproduced in Escherichia coli (1986), Bio/Technology, 4, 896-900.
[Anzai 1984] Anzai, H.; Nisizawa, K.; Matsuda, K. Purification and characterization of a cellulase from Dolabella auricularia (1984), J. Biochem., 96, 1381-1390.
[Akiba 1995] Akiba, S.; Kimura, Y.; Yamamoto, K.; Kumagai, H. Purification and characterization of a protease-resistant cellulase from Aspergillus niger (1995), J. Ferment. Bioeng., 79, 125-130.
[Hakamada 2002] Hakamada, Y.; Endo, K.; Takizawa, S.; Kobayashi, T.; Shirai, T.; Yamane, T.; Ito, S. Enzymatic properties, crystallization, and deduced amino acid sequence of an alkaline endoglucanase from Bacillus circulans (2002), Biochim. Biophys. Acta, 1570, 174-180.
[Xu 2004] Xu, P.; Distel, D.L. Purification and characterization of an endo-1,4-beta-D-glucanase from the cellulolytic system of the wood-boring marine mollusk Lyrodus pedicellatus (Bivalvia: Teredinidae) (2004), Mar. Biol., 144, 947-953.
[Saha 2004] Saha, B.C. Production, purification and properties of endoglucanase from a newly isolated strain of Mucor circinelloides (2004), Proc. Biochem., 39, 1871-1876.
[Nozaki 2007] Nozaki, K.; Seki, T.; Matsui, K.; Mizuno, M.; Kanda, T.; Amano, Y. Structure and characteristics of an endo-beta-1,4-glucanase, isolated from Trametes hirsuta, with high degradation to crystalline cellulose (2007), Biosci. Biotechnol. Biochem., 71, 2375-2382.
[Mejia-Castillo 2008] Mejia-Castillo, T.; Hidalgo-Lara, M.E.; Brieba, L.G.; Ortega-Lopez, J. Purification, characterization and modular organization of a cellulose-binding protein, CBP105, a processive beta-1,4-endoglucanase from Cellulomonas flavigena (2008), Biotechnol. Lett., 30, 681-687.
[Qin 2008] Qin, Y.; Wei, X.; Liu, X.; Wang, T.; Qu, Y. Purification and characterization of recombinant endoglucanase of Trichoderma reesei expressed in Saccharomyces cerevisiae with higher glycosylation and stability (2008), Protein Expr. Purif., 58, 162-167.
[Lin 2009] Lin, L.; Meng, X.; Liu, P.; Hong, Y.; Wu, G.; Huang, X.; Li, C.; Dong, J.; Xiao, L.; Liu, Z. Improved catalytic efficiency of endo-beta-1,4-glucanase from Bacillus subtilis BME-15 by directed evolution (2009), Appl. Microbiol. Biotechnol., 82, 671-679.
[Maurelli 2008] Maurelli, L.; Giovane, A.; Esposito, A.; Moracci, M.; Fiume, I.; Rossi, M.; Morana, A. Evidence that the xylanase activity from Sulfolobus solfataricus Oalpha is encoded by the endoglucanase precursor gene (sso1354) and characterization of the associated cellulase activity (2008), Extremophiles, 12, 689-700.
[Allardyce 2008] Allardyce, B.J.; Linton, S.M. Purification and characterisation of endo-beta-1,4-glucanase and laminarinase enzymes from the gecarcinid land crab Gecarcoidea natalis and the aquatic crayfish Cherax destructor (2008), J. Exp. Biol., 211, 2275-2287.
[Thongekkaew 2008] Thongekkaew, J.; Ikeda, H.; Masaki, K.; Iefuji, H. An acidic and thermostable carboxymethyl cellulase from the yeast Cryptococcus sp. S-2: purification, characterization and improvement of its recombinant enzyme production by high cell-density fermentation of Pichia pastoris (2008), Protein Expr. Purif., 60, 140-146.
[Saleem 2008] Saleem, M.; Akhtar, M.S.; Yasmin, R.; Zahid, M.; Malik, N.N.; Afzal, M.; Rajoka, M.I. Production, purification and characterization of beta-1,4-endoglucanase from a novel bacterial strain CTP-09 of a Bacillus sp (2008), Protein Pept. Lett., 15, 402-410.
[Shanmughapriya 2009] Shanmughapriya, S.; Kiran, G.S.; Selvin, J.; Thomas, T.A.; Rani, C. Optimization, purification, and characterization of extracellular mesophilic alkaline cellulase from sponge-associated Marinobacter sp. MSI032 (2009), Appl. Biochem. Biotechnol., 162, 625-640.
[Luo 2010] Luo, H.; Yang, J.; Yang, P.; Li, J.; Huang, H.; Shi, P.; Bai, Y.; Wang, Y.; Fan, Y.; Yao, B. Gene cloning and expression of a new acidic family 7 endo-beta-1,3-1,4-glucanase from the acidophilic fungus Bispora sp. MEY-1 (2010), Appl. Microbiol. Biotechnol., 85, 1015-1023.
[Ni 2010] Ni, J.; Takehara, M.; Watanabe, H. Identification of activity related amino acid mutations of a GH9 termite cellulase (2010), Biores. Technol., 101, 6438-6446.
[Bao 2011] Bao, L.; Huang, Q.; Chang, L.; Zhou, J.; Lu, H. Screening and characterization of a cellulase with endocellulase and exocellulase activity from yak rumen metagenome (2011), J. Mol. Catal. B, 73, 104-110.
[El-Sersy 2010] El-Sersy, N.; Abd-Elnaby, H.; Abou-Elela, G.; Ibrahim, H.; El-Toukhy, N. Optimization, economization and characterization of cellulase produced by marine Streptomyces ruber (2010), Afr. J. Biotechnol., 9, 6355-6364.
[Hideno 2011] Hideno, A.; Inoue, H.; Tsukahara, K.; Yano, S.; Fang, X.; Endo, T.; Sawayama, S. Production and characterization of cellulases and hemicellulases by Acremonium cellulolyticus using rice straw subjected to various pretreatments as the carbon source (2011), Enzyme Microb. Technol., 48, 162-168.
[Wang 2014] Wang, K.; Luo, H.; Bai, Y.; Shi, P.; Huang, H.; Xue, X.; Yao, B. A thermophilic endo-1,4-beta-glucanase from Talaromyces emersonii CBS394.64 with broad substrate specificity and great application potentials (2014), Appl. Microbiol. Biotechnol., 98, 7051-7060.
[McCleary 2014] McCleary, B.V.; Mangan, D.; Daly, R.; Fort, S.; Ivory, R.; McCormack, N. Novel substrates for the measurement of endo-1,4-beta-glucanase (endo-cellulase) (2014), Carbohydr. Res., 385, 9-17.
[Tsuji 2012] Tsuji, A.; Sato, S.; Kondo, A.; Tominaga, K.; Yuasa, K. Purification and characterization of cellulase from North Pacific krill (Euphausia pacifica). Analysis of cleavage specificity of the enzyme (2012), Comp. Biochem. Physiol. B, 163, 324-333.
[Zhang 2012] Zhang, G.; Li, S.; Xue, Y.; Mao, L.; Ma, Y. Effects of salts on activity of halophilic cellulase with glucomannanase activity isolated from alkaliphilic and halophilic Bacillus sp. BG-CS10 (2012), Extremophiles, 16, 35-43.
[Vu 2012] Vu, V.H.; Kim, K. Improvement of cellulase activity using error-prone rolling circle amplification and site-directed mutagenesis (2012), J. Microbiol. Biotechnol., 22, 607-613.
[Rawat 2015] Rawat, R.; Kumar, S.; Chadha, B.S.; Kumar, D.; Oberoi, H.S. An acidothermophilic functionally active novel GH12 family endoglucanase from Aspergillus niger HO: purification, characterization and molecular interaction studies (2015), Antonie Van Leeuwenhoek, 107, 103-117.
[Yu 2015] Yu, H.; Li, X. Alkali-stable cellulase from a halophilic isolate, Gracilibacillus sp. SK1 and its application in lignocellulosic saccharification for ethanol production (2015), Biomass Bioenergy, 81, 19-25.
[Chong 2014a] Chong, B.F.; Harrison, M.D.; OHara, I.M. Stability of endoglucanases from mesophilic fungus and thermophilic bacterium in acidified polyols (2014), Enzyme Microb. Technol., 61-62, 55-60.
[Leis 2015] Leis, B.; Heinze, S.; Angelov, A.; Pham, V.T.; Thuermer, A.; Jebbar, M.; Golyshin, P.N.; Streit, W.R.; Daniel, R.; Liebl, W. Functional screening of hydrolytic activities reveals an extremely thermostable cellulase from a deep-sea archaeon (2015), Front. Bioeng. Biotechnol., 3, 95.
[Wang 2015] Wang, M.; Lai, G.L.; Nie, Y.; Geng, S.; Liu, L.; Zhu, B.; Shi, Z.; Wu, X.L. Synergistic function of four novel thermostable glycoside hydrolases from a long-term enriched thermophilic methanogenic digester (2015), Front. Microbiol., 6, 509.
[Xu 2015b] Xu, X.; Li, J.; Zhang, W.; Huang, H.; Shi, P.; Luo, H.; Liu, B.; Zhang, Y., Zhang, Z., Fan, Y.; Yao, B. A neutral thermostable beta-1,4-glucanase from Humicola insolens Y1 with potential for applications in various industries (2015), PLoS One, 10, e0124925.
[Liu 2015] Liu, Y.; Dun, B.; Shi, P.; Ma, R.; Luo, H.; Bai, Y.; Xie, X.; Yao, B. A novel GH7 endo-beta-1,4-glucanase from Neosartorya fischeri P1 with good thermostability, broad substrate specificity and potential application in the brewing industry (2015), PLoS ONE, 10, e0137485.
[Woo 2014] Woo, M.H.; Chang, Y.H.; Lee, H.S.; Pak, P.J.; Kim, J.S.; Chung, N. First thermostable endo-beta-1,4-glucanase from newly isolated Xanthomonas sp. EC102 (2014), Protein J., 33, 110-117.
[Okano 2015] Okano, H.; Kanaya, E.; Ozaki, M.; Angkawidjaja, C.; Kanaya, S. Structure, activity, and stability of metagenome-derived glycoside hydrolase family 9 endoglucanase with an N-terminal Ig-like domain (2015), Protein Sci., 24, 408-419.
[Zhao 2015] Zhao, C.; Lu, X.; Deng, Y.; Huang, Y.; Liu, B. Purification and characterization of thermostable cellulase from consortium XM70 in terrestrial hot spring with sugarcane bagasse (2015), Trop. J. Pharm. Res., 14, 591-598.
[Shrestha 2015] Shrestha, P.; Ibanez, A.B.; Bauer, S.; Glassman, S.I.; Szaro, T.M.; Bruns, T.D.; Taylor, J,W. Fungi isolated from Miscanthus and sugarcane: biomass conversion, fungal enzymes, and hydrolysis of plant cell wall polymers (2015), Biotechnol. Biofuels, 8, 38.
[Raza 2009] Raza, M.; Shafiq-Ur-Rehma, S. Production and characterization of endo-beta-1,4-glucanase from thermophilic fungus (2009), Afr. J. Biotechnol., 8, 3297-3302 .
[Hayashida 1980] Hayashida, S.; Yoshioka, H. Production and purification of thermostable cellulases from Humicola insolens YH-8 (1980), Agric. Biol. Chem., 44, 1721-1728 .
[Kvesitadze 1995] Kvesitadze, E.; Lomitashvili, T.; Khutsishvili, M.; Lamed, R.; Bayer, E. Isolation and properties of a thermostable endoglucanase from a thermophilic mutant strain of Thielavia terrestris (1995), Appl. Biochem. Biotechnol., 50, 137-143 .
[Meleiro 2017] Meleiro, L.; Carli, S.; Fonseca-Maldonado, R.; da Silva Torricillas, M.; Zimbardi, A.; Ward, R.; Jorge, J.; Furriel, R. Overexpression of a cellobiose-glucose-halotolerant endoglucanase from Scytalidium thermophilum (2017), Appl. Biochem. Biotechnol., 185, 316-333.
[Takashima 1996] Takashima, S.; Nakamura, A.; Masaki, H.; Uozumi, T. Purification and characterization of cellulases from Humicola grisea (1996), Biosci. Biotechnol. Biochem., 60, 77-82 .
[Dave 2015] Dave, B.; Sudhir, A.; Subramanian, R. Purification and properties of an endoglucanase from Thermoascus aurantiacus (2015), Biotechnol. Rep., 6, 85-90 .
[Li 2003b] Li, D.; Lu, M.; Li, Y.; Lu, J. Purification and characterization of an endocellulase from the thermophilic fungus Chaetomium thermophilum CT2 (2003), Enzyme Microb. Technol., 33, 932-937 .
[Miettinen-Oinonen 2004b] Miettinen-Oinonen, A.; Londesborough, J.; Joutsjoki, V.; Lantto, R.; Vehmaanpera, J. Three cellulases from Melanocarpus albomyces for textile treatment at neutral pH (2004), Enzyme Microb. Technol., 34, 332-341 .
[Silva 2013] Silva, J.C.; Guimaraes, L.H.; Salgado, J.C.; Furriel, R.P.; Polizeli, M.L.; Rosa, J.C.; Jorge, J.A. Purification and biochemical characterization of glucose-cellobiose-tolerant cellulases from Scytalidium thermophilum (2013), Folia Microbiol. (Praha), 58, 561-568 .
[Saraihom 2016] Saraihom, S.; Kobayashi, D.; Lotrakul, P.; Prasongsuk, S.; Eveleigh, D.; Punnapayak, H. First report of a tropical Lysobacter enzymogenes producing bifunctional endoglucanase activity towards carboxymethylcellulose and chitosan (2016), Ann. Microbiol., 66, 907-919 .
[Segato 2017] Segato, F.; Dias, B.; Berto, G.L.; de Oliveira, D.M.; De Souza, F.H.M.; Citadini, A.P.; Murakami, M.T.; Damasio, A.R.L.; Squina, F.M.; Polikarpov, I. Cloning, heterologous expression and biochemical characterization of a non-specific endoglucanase family 12 from Aspergillus terreus NIH2624 (2017), Biochim. Biophys. Acta, 1865, 395-403 .
[Chahed 2018] Chahed, H.; Boumaiza, M.; Ezzine, A.; Marzouki, M.N. Heterologous expression and biochemical characterization of a novel thermostable Sclerotinia sclerotiorum GH45 endoglucanase in Pichia pastoris (2018), Int. J. Biol. Macromol., 106, 629-635 .
[Song 2017] Song, J.M.; Hong, S.K.; An, Y.J.; Kang, M.H.; Hong, K.H.; Lee, Y.H.; Cha, S.S. Genetic and structural characterization of a thermo-tolerant, cold-active, and acidic endo-beta-1,4-glucanase from Antarctic springtail, Cryptopygus antarcticus (2017), J. Agric. Food Chem., 65, 1630-1640 .
[Zhou 2017] Zhou, Q.; Ji, P.; Zhang, J.; Li, X.; Han, C. Characterization of a novel thermostable GH45 endoglucanase from Chaetomium thermophilum and its biodegradation of pectin (2017), J. Biosci. Bioeng., 124, 271-276 .
[Dotsenko 2016] Dotsenko, A.; Gusakov, A.; Rozhkova, A.; Sinitsyna, O.; Nemashkalov, V.; Sinitsyn, A. Effect of N-linked glycosylation on the activity and other properties of recombinant endoglucanase IIa (Cel5A) from Penicillium verruculosum (2016), Protein Eng. Des. Sel., 29, 495-501 .
[Su 2017] Su, X.; Geng, X.; Fu, M.; Wu, Y.; Yin, L.; Zhao, F.; Chen, W. High-level expression and purification of a molluskan endoglucanase from Ampullaria crossean in Pichia pastoris (2017), Protein Expr. Purif., 139, 8-13 .
[Cha 2018] Cha, J.H.; Yoon, J.J.; Cha, C.J. Functional characterization of a thermostable endoglucanase belonging to glycoside hydrolase family 45 from Fomitopsis palustris (2018), Appl. Microbiol. Biotechnol., 102, 6515-6523 .
[Suleiman 2019] Suleiman, M.; Schroeder, C.; Klippel, B.; Schaefers, C.; Krueger, A.; Antranikian, G. Extremely thermoactive archaeal endoglucanase from a shallow marine hydrothermal vent from Vulcano Island (2019), Appl. Microbiol. Biotechnol., 103, 1267-1274 .
[Nath 2019] Nath, P.; Dhillon, A.; Kumar, K.; Sharma, K.; Jamaldheen, S.B.; Moholkar, V.S.; Goyal, A. Development of bi-functional chimeric enzyme (CtGH1-L1-CtGH5-F194A) from endoglucanase (CtGH5) mutant F194A and ?-1,4-glucosidase (CtGH1) from Clostridium thermocellum with enhanced activity and structural integrity (2019), Biores. Technol., 282, 494-501 .
[Berto 2019] Berto, G.L.; Velasco, J.; Tasso Cabos Ribeiro, C.; Zanphorlin, L.M.; Noronha Domingues, M.; Tyago Murakami, M.; Polikarpov, I.; de Oliveira, L.C.; Ferraz, A.; Segato, F. Functional characterization and comparative analysis of two heterologous endoglucanases from diverging subfamilies of glycosyl hydrolase family 45 (2019), Enzyme Microb. Technol., 120, 23-35 .
[Li 2018a] Li, Z.; Pei, X.; Zhang, Z.; Wei, Y.; Song, Y.; Chen, L.; Liu, S.; Zhang, S.H. The unique GH5 cellulase member in the extreme halotolerant fungus Aspergillus glaucus CCHA is an endoglucanase with multiple tolerance to salt, alkali and heat prospects for straw degradation applications (2018), Extremophiles, 22, 675-685 .
[Hua 2018] Hua, C.; Li, W.; Han, W.; Wang, Q.; Bi, P.; Han, C.; Zhu, L. Characterization of a novel thermostable GH7 endoglucanase from Chaetomium thermophilum capable of xylan hydrolysis (2018), Int. J. Biol. Macromol., 117, 342-349 .
[Dos Santos 2018] Dos Santos, Y.Q.; de Veras, B.O.; de Franca, A.F.J.; Gorlach-Lira, K.; Velasques, J.; Migliolo, L.; Dos Santos, E.A. A new salt-tolerant thermostable cellulase from a marine Bacillus sp. strain (2018), J. Microbiol. Biotechnol., 28, 1078-1085 .
[Boyce 2018] Boyce, A.; Walsh, G. Expression and characterisation of a thermophilic endo-1,4-beta-glucanase from Sulfolobus shibatae of potential industrial application (2018), Mol. Biol. Rep., 45, 2201-2211 .
[Schroeder 2018] Schroeder, C.; Burkhardt, C.; Busch, P.; Schirrmacher, G.; Claren, J.; Antranikian, G. Characterization of a theme C glycoside hydrolase family 9 endo-beta-glucanase from a biogas reactor metagenome (2018), Protein J., 37, 454-460 .